Organism: Homo sapiens

Steps in order:

Step 1: 2 trans-4-hydroxy-L-proline + oxygen → 2 pyrroline-hydroxy-carboxylate + 2 H2O + 2 H+
Equation: O2 + 2 trans-4-hydroxy-L-proline → 2 pyrroline-hydroxy-carboxylate + 2 H2O + 2 H+
Takes place in: cytosol
EC 1.5.99.-
Leads to: step 2

Step 2: pyrroline-hydroxy-carboxylate + NAD+ + 2 H2O → L-erythro-4-hydroxy-glutamate + NADH + H+
Equation: pyrroline-hydroxy-carboxylate + NAD+ + 2 H2O → NADH + H+ + L-erythro-4-hydroxy-glutamate
Takes place in: cytosol
Catalysed by: aldehyde dehydrogenase 4A1 precursor [mitochondrial matrix] | Delta-1-pyrroline-5-carboxylate dehydrogenase, mitochondrial (ALDH4A1) (EC 1.5.1.-)
Leads to: step 3

Step 3: 2-oxoglutarate + L-erythro-4-hydroxy-glutamate → L-glutamate + D-4-hydroxy-2-keto-glutarate
Equation: 2-oxoglutarate + L-erythro-4-hydroxy-glutamate → glt + D-4-hydroxy-2-keto-glutarate
Takes place in: cytosol
EC 2.6.1.23
Leads to: step 4

Step 4: D-4-hydroxy-2-keto-glutarate → glyoxylate + pyruvate
Equation: D-4-hydroxy-2-keto-glutarate → glyoxylate + pyruvate
Takes place in: cytosol
EC 4.1.3.16

Members (2): ALDH4A1, aldehyde dehydrogenase 4A1 precursor

Pathway: 4-hydroxyproline degradation I
HumanCyc (Pathway Commons 12) HYDROXYPRODEG-PWY

4-Hydroxyproline residues contribute to the stability of the collagen triple helix. Collagen is a major constituent of human protein. Other proteins containing 4-hydroxyproline include elastin, the complement component C1q, acetyl cholinesterase. Most of the 4-hydroxyproline in animals is biosynthesized by post-translational modification of appropriate proline residues by proline hydroxylase during the biosynthesis and maturation of collagen. Thus, 4-hydroxyproline released during collagen degradation cannot be reutilized, and is degraded. This major pathway for 4-hydroxyproline degradation has been demonstrated in liver and kidney mitochondria. The first two reactions of the pathway are analogous to those of proline degradation (see prout-pwy). However the first enzyme, hydroxyproline oxidase, is distinct from proline oxidase based on studies of the accumulation of free hydroxyproline, but not proline, in the plasma and urine of individuals with a deficiency of this enzyme, while those deficient in proline oxidase do not show elevated 4-hydroxyproline levels. The two enzyme activities can also be differentially destroyed by chemical, physical, or enzymatic treatment (reviewed in (PMID 6250440)). The second enzyme pyrroline-5-carboxylate dehydrogenase appears to be shared by the two pathways (PMID 500817, 13681370) . The substrate for the second enzyme, pyrroline-hydroxy-carboxylate, can also exist in an open chain form (4-hydroxy-glutamic-4-semialdehyde) (PMID 12660328), but evidence suggests that this enzyme uses the ring form (PMID 13681370) and reviewed in (PMID 6250440). After the deamination step, the hydroxyl group of 4-hydroxyproline-2-ketoglutarate permits an aldol cleavage to produce pyruvate and glyoxylate. Glyoxylate is a reactive compound that is enzymatically converted to less active derivatives. There is evidence that it may be reduced to glycolate by glyoxylate reductase, converted to glycine by serine:pyruvate/alanine:glyoxylate aminotransferase, or oxidized to oxalate by lactate dehydrogenase. Production of excess oxalate is physiologically undesirable and regulatory mechanisms have been suggested. Mutations in the gene encoding human glyoxylate reductase lead to primary hyperoxaluria type 2 (PMID 14635115, 16198644, 12660328, 15849464). Reviewed in (PMID 6250440).
PMID: 15849464, 12660328, 6250440